Caption: Transcript profiling of genes related to the flavonoid synthesis pathway with different flower colors (SbP, SbPR, and SbW). The core schematic illustration of flavonoid synthesis in S. baicalensis flowers was constructed according to KEGG pathway analysis and published literature [(A) SbP vs. SbW; (B) SbP vs. SbPR; (C) SbPR vs. SbW). The annotated flavonoid synthesis genes and the candidate genes for regulating anthocyanins synthesis in S. baicalensis flowers are shown in the figure with different colors. The grids with color-scale from dark to light indicate RPKM values; red and blue represent high and low abundances, respectively. Red or dark solid circles represent the log2 fold change in metabolites contents between three groups (SbP vs. SbPR, SbPR vs. SbW, or SbP vs. SbW). ANS, Anthocyanidin synthase; CHI, chalcone isomerise; CHS, chalcone synthase; DFR, dihydroflflavonol 4-reductase; F3′5′H, flavonoid-3′,5′-hydroxylase; F3H, flavanone 3-hydroxylase; FNS, flavone synthase; GT, UDP-glucosyltransferase.
Paper: Metabolomic and Transcriptomic Profiling Uncover the Underlying Mechanism of Color Differentiation in Scutellaria baicalensis Georgi. Flowers. Defu Wang, et al. Front Plant Sci. 2022;13:884957. PMC9218823, F4
Pathway figure: Metabolomic and Transcriptomic Profiling Uncover the Underlying Mechanism of Color Differentiation in Scutellaria baicalensis Georgi. Flowers
